EC 2.8.2.2: alcohol sulfotransferase (BRENDA) (part 2 of 6)
Inhibitors (-) in Homo sapiens: 2,6-Dichloro-4-nitrophenol [Kudlacek 1997]; S-(-)-1-naphthyl-1-ethanol (inhibitor of the sulfation of dehydroepiandrosterone) [Sheng 2003]; 3,5-dibromo-4-hydroxy-benzoic acid (6-chloro-4-oxo-4H-chromen-3-ylmethylene)-hydrazide (DBHM) [Allali-Hassani 2007]; 3,5-dibromo-4-hydroxybenzoic acid (6,8-dichloro-4-oxo-4H-chromen-3-ylmethylene) hydrazide (DBHD) [Allali-Hassani 2007]; adenosine 5'-(beta,gamma-imido) triphosphate (i.e. AMP-PNP, a non-hydrolysable ATP analogue) [Allali-Hassani 2007]; isoprenaline is poor inhibitor of SULT1B1 [Allali-Hassani 2007]; pyridoxal 5'-phosphate (a competitive inhibitor for sulfotransferases) [Allali-Hassani 2007]; 4-n-octylphenol [Harris 2007]; 4-tert-octylphenol [Harris 2007]; bis(2-ethylhexyl)phthalate [Harris 2007]; diisodecyl phthalate [Harris 2007]; environmental contaminants may exert effects on neuronal function both by direct inhibition of sulfotransferase enzymes and by interrupting the supply of PAPS [Harris 2007]; rifampicin-liganded PXR suppresses SULT2A1 expression by interfering with HNF4alpha activity, overview [Fang 2007]; 3'-phosphoadenylyl sulfate (substrate inhibition of SULT2A1, structure analysis of SULT2A1/DHEA and SULT2A1/PAP or SULT2A1/ADT, overview) [Lu 2008]; androsterone [Lu 2008]; dehydroepiandrosterone (substrate inhibition of SULT2A1, structure analysis of SULT2A1/DHEA and SULT2A1/PAP or SULT2A1/ADT, overview) [Lu 2008]; 3,3',4'-dihydroxy-4-monochlorobiphenyl [Ekuase 2014]; 4'-hydroxy-2',3,4-trichlorobiphenyl [Ekuase 2014]; 4'-hydroxy-2,3',4,5'-tetrachlorobiphenyl [Ekuase 2014]; 4'-hydroxy-2,3',4-trichlorobiphenyl [Ekuase 2014]; 4'-hydroxy-2,3'-dichlorobiphenyl [Ekuase 2014]; 4'-hydroxy-2,5-dichlorobiphenyl [Ekuase 2014]; 4'-hydroxy-3,4-dichlorobiphenyl [Ekuase 2014]; 4'-hydroxy-4-monochlorobiphenyl [Ekuase 2014]; 4-hydroxy-2',3,5-trichlorobiphenyl [Ekuase 2014]; 4-hydroxy-2,4'-dichlorobiphenyl [Ekuase 2014]; 4-hydroxy-3,3',5-trichlorobiphenyl [Ekuase 2014]; 4-hydroxy-3,3'-dichlorobiphenyl [Ekuase 2014]; 4-hydroxy-3,5-dichlorobiphenyl [Ekuase 2014, Ekuase 2016]; 5,3',4'-dihydroxy-2,3-dichlorobiphenyl [Ekuase 2014]; 6'-hydroxy-3,3'4-trichlorobiphenyl [Ekuase 2014]; 2'-fluoro-4-hydroxy-3,5-dichlorobiphenyl [Ekuase 2016]; 2-fluoro-4-hydroxy-3,5-dichlorobiphenyl [Ekuase 2016]; 3'-fluoro-4-hydroxy-3,5-dichlorobiphenyl [Ekuase 2016]; 4'-fluoro-4-hydroxy-3,5-dichlorobiphenyl [Ekuase 2016]; 2-mercaptoethanol and DL-dithiothreitol do not affect the enzyme activity [Bansal 2016]
Inhibitors (-) in Homo sapiens: raloxifene [Zhu 2019]; abiraterone (antiandrogen drug, metabolite abiraterone, not the parent drug abiraterone acetate, is responsible for the inhibition; antiandrogen drug, metabolite abiraterone, not the parent drug abiraterone acetate, is responsible for the inhibition) [Yip 2018]; cyproterone acetate [Yip 2018]; danazol [Yip 2018]; galeterone (antiandrogen drug; antiandrogen drug) [Yip 2018]; spironolactone [Yip 2018]; 2,2',5,5'-tetrachloro-4-biphenylsulfate [Parker 2018]; 2,2',5,5'-tetrachloro-4-hydroxybiphenyl [Parker 2018]; 2,3',4-trichloro-4'-biphenylsulfate [Parker 2018]; 2,3',4-trichloro-4'-hydroxybiphenyl [Parker 2018]; 2,4'-dichloro-4-biphenylsulfate [Parker 2018]; 2,4'-dichloro-4-hydroxybiphenyl [Parker 2018]; 3,3'-dichloro-4-biphenylsulfate [Parker 2018]; 3,3'-dichloro-4-hydroxybiphenyl [Parker 2018]; 4-chloro-4'-biphenylsulfate [Parker 2018]; 4-chloro-4'-hydroxybiphenyl [Parker 2018]; hydroxylated and sulfated metabolites of commonly occurring airborne polychlorinated biphenyls inhibit human steroid sulfotransferases SULT1E1 (EC 2.8.2.4) and SULT2A1. No inhibition by 3,3'-dichloro-4-biphenylsulfate at up to 0.01 mM [Parker 2018]; dehydroepiandrosterone (substrate inhibition of SULT2B1a and SULT2B1b; the potent substrate inhibition can be explained by trapping PAP in a dead-end complex, which impedes the release of the nucleotide coenzyme) [Rizner 2016b]; 4'-hydroxytoremifene [Bansal 2019]; 4-hydroxytoremifene [Bansal 2019]; 7-methoxylasofoxifene [Bansal 2019]; acolbifene [Bansal 2019]; arzoxifene (full mixed inhibition) [Bansal 2019]; bazedoxifene (full noncompetitive inhibition) [Bansal 2019]; bazedoxifene N-oxide [Bansal 2019]; cis-4-(1,2,3,4-tetrahydro-6-methoxy-2-phenyl-1-naphthalenyl)phenol [Bansal 2019]; clomifene (full competitive inhibition) [Bansal 2019]; des(1-azepanyl)ethylbazedoxifene [Bansal 2019]; droloxifene (partial mixed inhibition) [Bansal 2019]; glycolithocholic acid (substrate inhibition) [Bansal 2019]; lasofoxifene (full noncompetitive inhibition) [Bansal 2019]; lithocholic acid (substrate inhibition) [Bansal 2019]; inhibition of human sulfotransferase 2A1-catalyzed sulfonation of lithocholic acid (LCA), glycolithocholic acid (GLCA), and taurolithocholic acid (TLCA) by selective estrogen receptor modulators and various analogs and metabolites. The triphenylethylene, benzothiophene, tetrahydronaphthalene, indole, and and benzopyran classes of selective estrogen receptor modulator (SERM) inhibit LCA, GLCA, and TLCA sulfonation, mode of inhibition, and MIC values, overview. Bazedoxifene and raloxifene are the most effective inhibitors of LCA, GLCA, and TLCA sulfonation, while tamoxifen is the least potent inhibitor. No inhibition by amoxicillin. The order of inhibition of LCA sulfonation by toremifene and its oxidative metabolites is N-desmethyl-4-hydroxytoremifene > 4-hydroxytoremifene > toremifene > N-desmethyltoremifene [Bansal 2019]
Inhibitors (-) in Homo sapiens: N-desmethyl-4-hydroxytoremifene [Bansal 2019]; N-desmethyltoremifene [Bansal 2019]; nafoxidine [Bansal 2019]; ospemifene [Bansal 2019]; raloxifene (raloxifene is linked to the development of cholestasis, and it inhibits sulfotransferase 2A1 (SULT2A1)-catalyzed dehydroepiandrosterone (DHEA) sulfonation, full noncompetitive inhibition) [Bansal 2019]; tamoxifen (tamoxifen is linked to the development of cholestasis, and it inhibits sulfotransferase 2A1 (SULT2A1)-catalyzed dehydroepiandrosterone (DHEA) sulfonation) [Bansal 2019]; taurolithocholic acid (substrate inhibition) [Bansal 2019]; toremifene [Bansal 2019]
Ki in Homo sapiens: 0.0028 mM for 4-tert-octylphenol [Harris 2007]; 0.0007 mM for androsterone (pH 7.0, 25°C, recombinant wild-type enzyme) [Lu 2008]; 0.0012 mM for androsterone (pH 7.0, 25°C, recombinant mutant Y238W) [Lu 2008]; 0.0022 mM for androsterone (pH 7.0, 25°C, recombinant mutant Y238F) [Lu 2008]; 0.0038 mM for androsterone (pH 7.0, 25°C, recombinant mutant M137W) [Lu 2008]; 0.0061 mM for dehydroepiandrosterone (pH 7.0, 25°C, recombinant wild-type enzyme) [Lu 2008]; 0.0071 mM for dehydroepiandrosterone (pH 7.0, 25°C, recombinant mutant M137W) [Lu 2008]; 0.0078 mM for androsterone (pH 7.0, 25°C, recombinant mutant M137V) [Lu 2008]; 0.012 mM for dehydroepiandrosterone (pH 7.0, 25°C, recombinant mutant Y238F) [Lu 2008]; 0.015 mM for dehydroepiandrosterone (pH 7.0, 25°C, recombinant mutant Y238W) [Lu 2008]; 0.02 mM for androsterone (pH 7.0, 25°C, recombinant mutant M137I) [Lu 2008]; 0.036 mM for dehydroepiandrosterone (pH 7.0, 25°C, recombinant mutant M137I) [Lu 2008]; 0.045 mM for dehydroepiandrosterone (pH 7.0, 25°C, recombinant mutant Y238A) [Lu 2008]; 0.053 mM for dehydroepiandrosterone (pH 7.0, 25°C, recombinant mutant M137V) [Lu 2008]; 0.159 mM for androsterone (pH 7.0, 25°C, recombinant mutant M137I/Y238A) [Lu 2008]; 0.17 mM for dehydroepiandrosterone (pH 7.0, 25°C, recombinant mutant M137I/Y238A) [Lu 2008]; 0.466 mM for dehydroepiandrosterone (pH 7.0, 25°C, recombinant mutant M137V/Y238A) [Lu 2008]; 0.0006 mM for 4'-hydroxy-2,3',4,5'-tetrachlorobiphenyl (at pH 7.0 and 37°C) [Ekuase 2014]; 0.0007 mM for 4'-hydroxy-2,5-dichlorobiphenyl (at pH 7.0 and 37°C) [Ekuase 2014]; 0.0008 mM for 4-hydroxy-2',3,5-trichlorobiphenyl (at pH 7.0 and 37°C) [Ekuase 2014]; 0.003 mM for 4'-hydroxy-2',3,4-trichlorobiphenyl (at pH 7.0 and 37°C) [Ekuase 2014]; 0.003 mM for 4'-hydroxy-2,3',4-trichlorobiphenyl (at pH 7.0 and 37°C) [Ekuase 2014]; 0.0034 mM for 4-hydroxy-3,3',5-trichlorobiphenyl (at pH 7.0 and 37°C) [Ekuase 2014]; 0.004 mM for 4'-hydroxy-3,4-dichlorobiphenyl (at pH 7.0 and 37°C) [Ekuase 2014]; 0.005 mM for 4-hydroxy-2,4'-dichlorobiphenyl (at pH 7.0 and 37°C) [Ekuase 2014]; 0.0054 mM for 4'-hydroxy-2,3'-dichlorobiphenyl (at pH 7.0 and 37°C) [Ekuase 2014]; 0.009 mM for 6'-hydroxy-3,3'4-trichlorobiphenyl (at pH 7.0 and 37°C) [Ekuase 2014]; 0.012 mM for 4-hydroxy-3,3'-dichlorobiphenyl (at pH 7.0 and 37°C) [Ekuase 2014]; 0.0135 mM for 4-hydroxy-3,5-dichlorobiphenyl (at pH 7.0 and 37°C) [Ekuase 2014]; 0.014 mM for 5,3',4'-dihydroxy-2,3-dichlorobiphenyl (at pH 7.0 and 37°C) [Ekuase 2014]
Ki in Homo sapiens: 0.017 mM for 4'-hydroxy-4-monochlorobiphenyl (at pH 7.0 and 37°C) [Ekuase 2014]; 0.032 mM for 3,3',4'-dihydroxy-4-monochlorobiphenyl (at pH 7.0 and 37°C) [Ekuase 2014]; 0.0775 mM for 3'-fluoro-4-hydroxy-3,5-dichlorobiphenyl (at pH 7.0 and 37°C) [Ekuase 2016]; 0.219 mM for 4'-fluoro-4-hydroxy-3,5-dichlorobiphenyl (at pH 7.0 and 37°C) [Ekuase 2016]; 0.221 mM for 4-hydroxy-3,5-dichlorobiphenyl (at pH 7.0 and 37°C) [Ekuase 2016]; 0.259 mM for 2'-fluoro-4-hydroxy-3,5-dichlorobiphenyl (at pH 7.0 and 37°C) [Ekuase 2016]; 0.323 mM for 2-fluoro-4-hydroxy-3,5-dichlorobiphenyl (at pH 7.0 and 37°C) [Ekuase 2016]; inhibition kinetics [Parker 2018]; 0.0061 mM for dehydroepiandrosterone (SULT2A1, pH and temperature not specified in the publication) [Rizner 2016b]; 0.022 mM for dehydroepiandrosterone (SULT2B1b, pH and temperature not specified in the publication) [Rizner 2016b]; 0.048 mM for dehydroepiandrosterone (SULT2B1a, pH and temperature not specified in the publication) [Rizner 2016b]; inhibition kinetics and modeling, detailed overview [Bansal 2019]; 0.0002 mM for bazedoxifene (liver cytosol, pH 7.4, 37°C, substrate lithocholic acid, noncompetitive inhibition) [Bansal 2019]; 0.0005 mM for raloxifene (liver cytosol, pH 7.4, 37°C, substrate lithocholic acid, noncompetitive inhibition) [Bansal 2019]; 0.0008 mM for arzoxifene (liver cytosol, pH 7.4, 37°C, substrate lithocholic acid, mixed inhibition) [Bansal 2019]; 0.0008 mM for lasofoxifene (liver cytosol, pH 7.4, 37°C, substrate lithocholic acid, noncompetitive inhibition) [Bansal 2019]; 0.0046 mM for droloxifene (liver cytosol, pH 7.4, 37°C, substrate lithocholic acid, mixed inhibition) [Bansal 2019]; 0.0057 mM for lithocholic acid (liver cytosol, pH 7.4, 37°C) [Bansal 2019]; 0.0058 mM for clomifene (liver cytosol, pH 7.4, 37°C, substrate lithocholic acid, competitive inhibition) [Bansal 2019]; 0.0081 mM for taurolithocholic acid (liver cytosol, pH 7.4, 37°C) [Bansal 2019]; 0.0096 mM for glycolithocholic acid (recombinant SULT2A1, pH 7.4, 37°C) [Bansal 2019]; 0.0123 mM for glycolithocholic acid (liver cytosol, pH 7.4, 37°C) [Bansal 2019]; 0.0391 mM for lithocholic acid (recombinant SULT2A1, pH 7.4, 37°C) [Bansal 2019]
IC50 in Homo sapiens: 0.0013 mM for 2,2',5,5'-tetrachloro-4-hydroxybiphenyl (recombinant SULT2A1, pH 7.4, 37°C) [Parker 2018]; 0.0015 mM for 2,4'-dichloro-4-hydroxybiphenyl (recombinant SULT2A1, pH 7.4, 37°C) [Parker 2018]; 0.0049 mM for 2,3',4-trichloro-4'-hydroxybiphenyl (recombinant SULT2A1, pH 7.4, 37°C) [Parker 2018]; 0.012 mM for 4-chloro-4'-hydroxybiphenyl (recombinant SULT2A1, pH 7.4, 37°C) [Parker 2018]; 0.023 mM for 3,3'-dichloro-4-hydroxybiphenyl (recombinant SULT2A1, pH 7.4, 37°C) [Parker 2018]; 0.03 mM for 2,2',5,5'-tetrachloro-4-biphenylsulfate (recombinant SULT2A1, pH 7.4, 37°C) [Parker 2018]; 0.046 mM for 2,4'-dichloro-4-biphenylsulfate (recombinant SULT2A1, pH 7.4, 37°C) [Parker 2018]; 0.00006 mM for bazedoxifene N-oxide (liver cytosol, pH 7.4, 37°C, substrate lithocholic acid) [Bansal 2019]; 0.00008 mM for arzoxifene (liver cytosol, pH 7.4, 37°C, substrate taurolithocholic acid) [Bansal 2019]; 0.00013 mM for bazedoxifene (liver cytosol, pH 7.4, 37°C, substrate taurolithocholic acid) [Bansal 2019]; 0.00016 mM for des(1-azepanyl)ethylbazedoxifene (liver cytosol, pH 7.4, 37°C, substrate lithocholic acid) [Bansal 2019]; 0.00018 mM for raloxifene (liver cytosol, pH 7.4, 37°C, substrate taurolithocholic acid) [Bansal 2019]; 0.0002 mM for arzoxifene (liver cytosol, pH 7.4, 37°C, substrate glycolithocholic acid) [Bansal 2019]; 0.00021 mM for bazedoxifene (liver cytosol, pH 7.4, 37°C, substrate lithocholic acid) [Bansal 2019]; 0.00025 mM for lasofoxifene (liver cytosol, pH 7.4, 37°C, substrate taurolithocholic acid) [Bansal 2019]; 0.00028 mM for raloxifene (liver cytosol, pH 7.4, 37°C, substrate lithocholic acid) [Bansal 2019]; 0.00029 mM for bazedoxifene (liver cytosol, pH 7.4, 37°C, substrate glycolithocholic acid) [Bansal 2019]; 0.00029 mM for arzoxifene (liver cytosol, pH 7.4, 37°C, substrate lithocholic acid) [Bansal 2019]; 0.00041 mM for raloxifene (liver cytosol, pH 7.4, 37°C, substrate glycolithocholic acid) [Bansal 2019]; 0.0005 mM for lasofoxifene (liver cytosol, pH 7.4, 37°C, substrate glycolithocholic acid) [Bansal 2019]; 0.00075 mM for droloxifene (liver cytosol, pH 7.4, 37°C, substrate taurolithocholic acid) [Bansal 2019]; 0.001 mM for lasofoxifene (liver cytosol, pH 7.4, 37°C, substrate lithocholic acid) [Bansal 2019]; 0.0014 mM for cis-4-(1,2,3,4-tetrahydro-6-methoxy-2-phenyl-1-naphthalenyl)phenol (liver cytosol, pH 7.4, 37°C, substrate lithocholic acid) [Bansal 2019]; 0.0014 mM for nafoxidine (liver cytosol, pH 7.4, 37°C, substrate taurolithocholic acid) [Bansal 2019]
IC50 in Homo sapiens: 0.0015 mM for droloxifene (liver cytosol, pH 7.4, 37°C, substrate glycolithocholic acid) [Bansal 2019]; 0.0015 mM for droloxifene (liver cytosol, pH 7.4, 37°C, substrate lithocholic acid) [Bansal 2019]; 0.0015 mM for clomifene (liver cytosol, pH 7.4, 37°C, substrate taurolithocholic acid) [Bansal 2019]; 0.0018 mM for 4'-hydroxytoremifene (liver cytosol, pH 7.4, 37°C, substrate lithocholic acid) [Bansal 2019]; 0.0023 mM for ospemifene (liver cytosol, pH 7.4, 37°C, substrate taurolithocholic acid) [Bansal 2019]; 0.00255 mM for ospemifene (liver cytosol, pH 7.4, 37°C, substrate glycolithocholic acid) [Bansal 2019]; 0.0029 mM for 7-methoxylasofoxifene (liver cytosol, pH 7.4, 37°C, substrate lithocholic acid) [Bansal 2019]; 0.003 mM for ospemifene (liver cytosol, pH 7.4, 37°C, substrate lithocholic acid) [Bansal 2019]; 0.0032 mM for clomifene (liver cytosol, pH 7.4, 37°C, substrate lithocholic acid) [Bansal 2019]; 0.0032 mM for toremifene (liver cytosol, pH 7.4, 37°C, substrate taurolithocholic acid) [Bansal 2019]; 0.0036 mM for clomifene (liver cytosol, pH 7.4, 37°C, substrate glycolithocholic acid) [Bansal 2019]; 0.0044 mM for 4-hydroxytoremifene (liver cytosol, pH 7.4, 37°C, substrate lithocholic acid) [Bansal 2019]; 0.0066 mM for nafoxidine (liver cytosol, pH 7.4, 37°C, substrate glycolithocholic acid) [Bansal 2019]; 0.007 mM for acolbifene (liver cytosol, pH 7.4, 37°C, substrate taurolithocholic acid) [Bansal 2019]; 0.0092 mM for toremifene (liver cytosol, pH 7.4, 37°C, substrate lithocholic acid) [Bansal 2019]; 0.0101 mM for acolbifene (liver cytosol, pH 7.4, 37°C, substrate glycolithocholic acid) [Bansal 2019]; 0.0101 mM for tamoxifen (liver cytosol, pH 7.4, 37°C, substrate taurolithocholic acid) [Bansal 2019]; 0.011 mM for toremifene (liver cytosol, pH 7.4, 37°C, substrate glycolithocholic acid) [Bansal 2019]; 0.0122 mM for nafoxidine (liver cytosol, pH 7.4, 37°C, substrate lithocholic acid) [Bansal 2019]; 0.0129 mM for acolbifene (liver cytosol, pH 7.4, 37°C, substrate lithocholic acid) [Bansal 2019]; 0.0129 mM for N-desmethyl-4-hydroxytoremifene (liver cytosol, pH 7.4, 37°C, substrate lithocholic acid) [Bansal 2019]; 0.0137 mM for tamoxifen (liver cytosol, pH 7.4, 37°C, substrate glycolithocholic acid) [Bansal 2019]; 0.0163 mM for tamoxifen (liver cytosol, pH 7.4, 37°C, substrate lithocholic acid) [Bansal 2019]; 0.0184 mM for N-desmethyltoremifene (liver cytosol, pH 7.4, 37°C, substrate lithocholic acid) [Bansal 2019]
KM in Homo sapiens: 0.00013 mM for 3'-phosphoadenylylsulfate (pH 7.5, 37°C) [Kudlacek 1997]; 3.9 mM for minoxidil (pH 7.5, 37°C) [Kudlacek 1997]; 0.00136 mM for tetraiodothyronine (pH 6.0, 37°C, isoform SULT1E1) [Li 1999]; 0.00295 mM for 3,3'-diiodothyronine (pH 6.0, 37°C, isoform SULT2A1) [Li 1999]; 0.00463 mM for triiodothyronine (pH 6.0, 37°C, recombinant isoform SULT1E1) [Li 1999]; 0.00484 mM for 3,5-diiodothyronine (pH 6.0, 37°C, isoform SULT2A1) [Li 1999]; 0.00607 mM for triiodothyronine (pH 6.0, 37°C, isoform SULT1E1) [Li 1999]; 0.00704 mM for triiodothyronine (pH 6.0, 37°C, recombinant isoform SULT2A1) [Li 1999]; 0.00973 mM for 3,3'-diiodothyronine (pH 6.0, 37°C, isoform SULT1E1) [Li 1999]; 0.0143 mM for triiodothyronine (pH 6.0, 37°C, isoform SULT2A1) [Li 1999]; 0.0019 mM for dehydroepiandrosterone (pH 7.5, 37°C) [Chang 2001]; 0.0111 mM for budesonide-22S (pH 7.4, 37°C) [Meloche 2002]; 0.0209 mM for budesonide-22R (pH 7.4, 37°C) [Meloche 2002]; 0.002 mM for dehydroepiandrosterone (pH 7.4, 37°C) [Nishiyama 2002]; 0.0043 mM for 4,4'-isopropylidenediphenol (pH 7.4, 37°C) [Nishiyama 2002]; 0.0051 mM for 4-(1,1,3,3-tetramethylbutyl)phenol (pH 7.4, 37°C) [Nishiyama 2002]; 0.041 mM for genistein (pH 7.4, 37°C) [Nishiyama 2002]; 0.0715 mM for 4-n-nonylphenol (pH 7.4, 37°C) [Nishiyama 2002]; 0.1673 mM for daidzein (pH 7.4, 37°C) [Nishiyama 2002]; 0.24 mM for R-(+)-1-naphthyl-1-ethanol (pH 7.0, 37°C) [Sheng 2003]; 0.25 mM for R-(+)-2-naphthyl-1-ethanol (pH 7.0, 37°C) [Sheng 2003]; 0.54 mM for S-(-)-2-naphthyl-1-ethanol (pH 7.0, 37°C) [Sheng 2003]; 0.0358 mM for E-(-)-alpha-hydroxytamoxifen (pH 8.0, 37°C) [Apak 2004]; 0.0405 mM for Z-(-)-alpha-hydroxytamoxifen (pH 8.0, 37°C) [Apak 2004]; 0.0465 mM for E-(+)-alpha-hydroxytamoxifen (pH 8.0, 37°C) [Apak 2004]; 0.0669 mM for Z-(+)-alpha-hydroxytamoxifen (pH 8.0, 37°C) [Apak 2004]; the proline- and serine-rich carboxyl extension of SULT2B1b is an important site in the kinetic activity of this SULT isoform, overview [He 2006]; 0.0006 mM for dehydroepiandrosterone (pH 7.5, 37°C, recombinant truncated mutant SULT2B1) [He 2006]; 0.0038 mM for dehydroepiandrosterone (pH 7.5, 37°C, recombinant wild-type, full-length SULT2B1) [He 2006]; substrate binding kinetics [Lu 2008]; 0.0002 mM for androsterone (pH 7.0, 25°C, recombinant mutant M137I) [Lu 2008]; 0.0007 mM for androsterone (pH 7.0, 25°C, recombinant mutant M137V) [Lu 2008]; 0.0007 mM for dehydroepiandrosterone (pH 7.0, 25°C, recombinant mutant Y238W) [Lu 2008]; 0.0007 mM for androsterone (pH 7.0, 25°C, recombinant mutant Y238W) [Lu 2008]
KM in Homo sapiens: 0.0011 mM for dehydroepiandrosterone (pH 7.0, 25°C, recombinant mutant Y238F) [Lu 2008]; 0.0013 mM for dehydroepiandrosterone (pH 7.0, 25°C, recombinant mutant M137I) [Lu 2008]; 0.0013 mM for dehydroepiandrosterone (pH 7.0, 25°C, recombinant mutant M137W) [Lu 2008]; 0.0014 mM for androsterone (pH 7.0, 25°C, recombinant wild-type enzyme) [Lu 2008]; 0.0014 mM for androsterone (pH 7.0, 25°C, recombinant mutant M137I/Y238A) [Lu 2008]; 0.0014 mM for androsterone (pH 7.0, 25°C, recombinant mutant Y238A) [Lu 2008]; 0.0015 mM for androsterone (pH 7.0, 25°C, recombinant mutant Y238F) [Lu 2008]; 0.0019 mM for dehydroepiandrosterone (pH 7.0, 25°C, recombinant mutant M137V) [Lu 2008]; 0.002 mM for androsterone (pH 7.0, 25°C, recombinant mutant M137W/Y238A) [Lu 2008]; 0.0025 mM for dehydroepiandrosterone (pH 7.0, 25°C, recombinant wild-type enzyme) [Lu 2008]; 0.0033 mM for dehydroepiandrosterone (pH 7.0, 25°C, recombinant mutant Y238A) [Lu 2008]; 0.0036 mM for dehydroepiandrosterone (pH 7.0, 25°C, recombinant mutant M137I/Y238A) [Lu 2008]; 0.0036 mM for androsterone (pH 7.0, 25°C, recombinant mutant M137V/Y238A) [Lu 2008]; 0.0042 mM for dehydroepiandrosterone (pH 7.0, 25°C, recombinant mutant M137V/Y238A) [Lu 2008]; 0.0065 mM for dehydroepiandrosterone (pH 7.0, 25°C, recombinant mutant M137V/Y238A) [Lu 2008]; 0.0096 mM for androsterone (pH 7.0, 25°C, recombinant mutant M137W) [Lu 2008]; 0.0037 mM for 2'-fluoro-4-hydroxy-3,5-dichlorobiphenyl (at pH 7.0 and 37°C) [Ekuase 2016]; 0.0063 mM for 3'-fluoro-4-hydroxy-3,5-dichlorobiphenyl (at pH 7.0 and 37°C) [Ekuase 2016]; 0.0085 mM for 4-hydroxy-3,5-dichlorobiphenyl (at pH 7.0 and 37°C) [Ekuase 2016]; 0.0121 mM for 4'-fluoro-4-hydroxy-3,5-dichlorobiphenyl (at pH 7.0 and 37°C) [Ekuase 2016]; 0.0256 mM for 2-fluoro-4-hydroxy-3,5-dichlorobiphenyl (at pH 7.0 and 37°C) [Ekuase 2016]; 0.0023 mM for dehydroepiandrosterone (isoform SULT2B1a, pH and temperature not specified in the publication) [Rizner 2016a]; 0.0025 mM for dehydroepiandrosterone (isoform SULT2A1, pH and temperature not specified in the publication) [Rizner 2016a]; 0.0044 mM for dehydroepiandrosterone (isoform SULT2B1b, pH and temperature not specified in the publication) [Rizner 2016a]; 0.0685 mM for benzyl alcohol (isoform SULT1A1, at pH 7.0 and 37°C) [Zhang 2016]; the complete kinetic mechanism of SULT2A1 has been defined, which reveals that the binding of DHEA and PAPS is random, while the rate-limiting step is nucleotide release [Rizner 2016b]; 0.0023 mM for dehydroepiandrosterone (SULT2B1a, pH and temperature not specified in the publication) [Rizner 2016b]
KM in Homo sapiens: 0.0025 mM for dehydroepiandrosterone (SULT2A1, pH and temperature not specified in the publication) [Rizner 2016b]; 0.0044 mM for dehydroepiandrosterone (SULT2B1b, pH and temperature not specified in the publication) [Rizner 2016b]; 0.00034 mM for lithocholic acid (recombinant SULT2A1, pH 7.4, 37°C) [Bansal 2019]; 0.0004 mM for taurolithocholic acid (liver cytosol, pH 7.4, 37°C) [Bansal 2019]; 0.00048 mM for glycolithocholic acid (recombinant SULT2A1, pH 7.4, 37°C) [Bansal 2019]; 0.00099 mM for glycolithocholic acid (liver cytosol, pH 7.4, 37°C) [Bansal 2019]; 0.0011 mM for lithocholic acid (liver cytosol, pH 7.4, 37°C) [Bansal 2019]
kcat in Homo sapiens: 0.013 s-1 for benzyl alcohol (isoform SULT1A1, at pH 7.0 and 37°C) [Zhang 2016]
kcat/KM in Homo sapiens: 1.3 mM-1 s-1 for 2-fluoro-4-hydroxy-3,5-dichlorobiphenyl (at pH 7.0 and 37°C) [Ekuase 2016]; 4.5 mM-1 s-1 for 4'-fluoro-4-hydroxy-3,5-dichlorobiphenyl (at pH 7.0 and 37°C) [Ekuase 2016]; 5.9 mM-1 s-1 for 4-hydroxy-3,5-dichlorobiphenyl (at pH 7.0 and 37°C) [Ekuase 2016]; 10.2 mM-1 s-1 for 2'-fluoro-4-hydroxy-3,5-dichlorobiphenyl (at pH 7.0 and 37°C) [Ekuase 2016]; 12.4 mM-1 s-1 for 3'-fluoro-4-hydroxy-3,5-dichlorobiphenyl (at pH 7.0 and 37°C) [Ekuase 2016]; 0.019 mM-1 s-1 for benzyl alcohol (isoform SULT1A1, at pH 7.0 and 37°C) [Zhang 2016]
Specific activity in Homo sapiens: 0.15 µmol/min/mg [Chang 2001]; 0.0019 µmol/min/mg (recombinant SULT2B1b, substrate 7beta-hydroxycholesterol) [Fuda 2007]; 0.0048 µmol/min/mg (recombinant SULT2B1b, substrate cholesterol 7alpha-hydroperoxide) [Fuda 2007]; 0.0071 µmol/min/mg (recombinant SULT2B1b, substrate 7-oxocholesterol) [Fuda 2007]; 0.0075 µmol/min/mg (recombinant SULT2B1b, substrate cholesterol) [Fuda 2007]; 0.021 µmol/min/mg (recombinant SULT2B1b, substrate 7alpha-hydroxycholesterol) [Fuda 2007]; 0.00008 µmol/min/mg (isoform SULT1B1, at pH 7.0 and 37°C) [Zhang 2016]; 0.00188 µmol/min/mg (isoform SULT1A2, at pH 7.0 and 37°C) [Zhang 2016]; 0.01052 µmol/min/mg (isoform SULT1A1, at pH 7.0 and 37°C) [Zhang 2016]
Function in Homo sapiens: malfunction (knock-down of SULT2B1b inhibits cell growth and cyclinB1 levels in human hepatocarcinoma cells and suppressed xenograft growth in vivo) [Yang 2013]; physiological function (SULT2B1b expression promotes proliferation of hepatocellular carcinoma cells in vitro and in vivo, which may contribute to the progression of hepatocellular carcinoma) [Yang 2013]; evolution (human cytosolic sulfotransferases (hSULTs) canbe classified into four families (hSULT1, hSULT2, hSULT4, and hSULT6) based on sequence similarity) [Zhu 2019]; mechanism for the effect of cofactor (PAP) and ligands (LCA, raloxifene, alpha-hydroxytamoxifen, ouabain, and 3'-phosphoadenylyl sulfate) on structural stability and selectivity of SULT2A1 from the perspective of the dynamic behavior of SULT2A1 structures. Structural stability and network analyses indicated that the cooperation between PAP and LCA may enhance the thermal stability and compact communication in enzymes. Molecular dynamic simulations, docking study using the crystal structure of the SULT2A1 complex with PAP and lithocholic acid (LCA) (PDB ID 3F3Y). The free SULT2A1 and binary complexes (SULT2A1/LCA and SULT2A1/PAP) are derived from the crystal structure of the SULT2A1 complex with both PAP and LCA (PDB ID3F3Y), modeling, detailed overview. The smaller substrates such as LCA could bind stably to the active pocket in the presence of PAP. The substrates or inhibitors with a large spatial structure need to bind to the open conformation (without PAP) prior to PAPS binding [Zhu 2019]; physiological function (cytosolic sulfotransferases (SULTs) act as phase II metabolic enzymes) [Zhu 2019]; metabolism (both SULT1E1 and SULT2A1 can play important roles in steroid signaling through regulation of the active forms of the hormones) [Parker 2018]; physiological function (SULT2A1 catalyzes the formation of dehydroepiandrosterone sulfate (DHEAS) the most abundant circulating steroid in humans. DHEAS serves as a transport form for dehydroepiandrosterone (DHEA) in the serum. Following uptake of DHEAS by tissues and its subsequent hydrolysis catalyzed by steroid sulfatase, DHEA serves as a precursor for both androgens and estrogens) [Parker 2018]; evolution (more than 160 cSNPs have been reported for SULT2A1. SULT2A1 SNPs Ala63Pro, Lys227Glu, and Ala261Thr have only been found in African-American populations, and these might explain the interethnic differences in SULT2A1 activity) [Rizner 2016b]; malfunction (Functional analysis has revealed that the nonsynonymous SNPs Met57Thr, Glu186Val, Ala63Pro, and Lys227Glu result in decreased SULT2A1 activity when expressed in COS-1 cells) [Rizner 2016b]
Function in Homo sapiens: metabolism (in peripheral tissues, estrogens can be formed from the inactive precursors dehydroepiandrosterone sulfate and estrone sulfate. Sulfatase and sulfotransferases have pivotal roles in these processes, where sulfatase hydrolyzes estrone sulfate to estrone, and dehydroepiandrosterone sulfate to dehydroepiandrosterone, and sulfotransferases catalyze the reverse reactions. Further activation of estrone to the most potent estrogen, estradiol, is catalyzed by 17-ketosteroid reductases, while estradiol can also be formed from dehydroepiandrosterone by the sequential actions of 3beta-hydroxysteroid dehydrogenase-DELTA4-isomerase, aromatase, and 17-ketosteroid reductase. Roles of the STS and SULT enzymes in local estrogen biosynthesis, overview) [Rizner 2016b]; metabolism (in peripheral tissues, estrogens can be formed from the inactive precursors dehydroepiandrosterone sulfate and estrone sulfate. Sulfatase and sulfotransferases have pivotal roles in these processes, where sulfatase hydrolyzes estrone sulfate to estrone, and dehydroepiandrosterone sulfate to dehydroepiandrosterone, and sulfotransferases catalyze the reverse reactions. Further activation of estrone to the most potent estrogen, estradiol, is catalyzed by 17-ketosteroid reductases, while estradiol can also be formed from dehydroepiandrosterone by the sequential actions of 3beta-hydroxysteroid dehydrogenase-DELTA4-isomerase, aromatase, and 17-ketosteroid reductase. Roles of the STS and SULT enzymes in local estrogen biosynthesis, overview. The expression of SULT2A1 is regulated at the transcriptional level by the constitutive androstane receptor and pregnane X receptor) [Rizner 2016b]; physiological function (in peripheral tissues, estrogens can be formed from the inactive precursors dehydroepiandrosterone sulfate and estrone sulfate. Sulfatase and sulfotransferases have pivotal roles in these processes, where sulfatase hydrolyzes estrone sulfate to estrone, and dehydroepiandrosterone sulfate to dehydroepiandrosterone, and sulfotransferases catalyze the reverse reactions. Sulfotransferases 2A1 (SULT2A1) and SULT2B1 catalyze the conjugation of dehydroepiandrosterone (DHEA). In general, SULT2s catalyze sulfonation of the hydroxyl groups of steroids (SULT2A1, SULT2B1)) [Rizner 2016b]; malfunction (SULT2B1b knockdown induces cell death in prostate cancer cells. SULT2B1b knockdown increases the percentage of sub-G1 nuclei by cell-cycle analysis and significantly increased caspase-3 activity and PARP cleavage in LNCaP, VCaP, and C4-2 cells. Targeted knockdown of SULT2B1b impairs growth/viability of prostate cancer cells and induces apoptosis. LNCaP cells with SULT2B1b overexpression (hSULT2B1b vector) show a significant decrease in liver X receptor (LXR) activity and a trend of decreased transcription of downstream target gene, ATP-binding cassette (ABC)-G1. LXR activity in LNCaP cells has been demonstrated to be due to transcriptional activation of LXRbeta) [Feng 2017]

References:
[Kudlacek 1997] Kudlacek, P.E.; Clemens, D.L.; Halgard, C.M.; Anderson, R.J. Characterization of recombinant human liver dehydroepiandrosterone sulfotransferase with minoxidil as the substrate (1997), Biochem. Pharmacol., 53, 215-221.
[Li 1999] Li, X.; Anderson, R.J. Sulfation of iodothyronines by recombinant human liver steroid sulfotransferases (1999), Biochem. Biophys. Res. Commun., 263, 632-639.
[Chang 2001] Chang, H.J.; Zhou, M.; Lin, S.X. Human dehydroepiandrosterone sulfotransferase: purification and characterization of a recombinant protein (2001), J. Steroid Biochem. Mol. Biol., 77, 159-165.
[Meloche 2002] Meloche, C.A.; Sharma, V.; Swedmark, S.; Andersson, P.; Falany, C.N. Sulfation of budesonide by human cytosolic sulfotransferase, dehydroepiandrosterone-sulfotransferase (DHEA-ST) (2002), Drug Metab. Dispos., 30, 582-585.
[Nishiyama 2002] Nishiyama, T.; Ogura, K.; Nakano, H.; Kaku, T.; Takahashi, E.; Ohkubo, Y.; Sekine, K.; Hiratsuka, A.; Kadota, S.; Watabe, T. Sulfation of environmental estrogens by cytosolic human sulfotransferases (2002), Drug Metab. Pharmacokinet., 17, 221-228.
[Sheng 2003] Sheng, J.J.; Duffel, M.W. Enantioselectivity of human hydroxysteroid sulfotransferase ST2A3 with naphthyl-1-ethanols (2003), Drug Metab. Dispos., 31, 697-700.
[Apak 2004] Apak, T.I.; Duffel, M.W. Interactions of the stereoisomers of alpha-hydroxytamoxifen with human hydroxysteroid sulfotransferase SULT2A1 and rat hydroxysteroid sulfotransferase STa (2004), Drug Metab. Dispos., 32, 1501-1508.
[He 2006] He, D.; Falany, C.N. Characterization of proline-serine-rich carboxyl terminus in human sulfotransferase 2B1b: immunogenicity, subcellular localization, kinetic properties, and phosphorylation (2006), Drug Metab. Dispos., 34, 1749-1755.
[Fuda 2007] Fuda, H.; Javitt, N.B.; Mitamura, K.; Ikegawa, S.; Strott, C.A. Oxysterols are substrates for cholesterol sulfotransferase (2007), J. Lipid Res., 48, 1343-1352.
[Allali-Hassani 2007] Allali-Hassani, A.; Pan, P.W.; Dombrovski, L.; Najmanovich, R.; Tempel, W.; Dong, A.; Loppnau, P.; Martin, F.; Thonton, J.; Edwards, A.M.; Bochkarev, A.; Plotnikov, A.N.; Vedadi, M.; Arrowsmith, C.H. Structural and chemical profiling of the human cytosolic sulfotransferases (2007), PLoS Biol., 5, 1063-1078.
[Harris 2007] Harris, R.; Turan, N.; Kirk, C.; Ramsden, D.; Waring, R. Effects of endocrine disruptors on dehydroepiandrosterone sulfotransferase and enzymes involved in PAPS synthesis: genomic and nongenomic pathways (2007), Environ. Health Perspect., 115 Suppl 1, 51-54.
[Fang 2007] Fang, H.L.; Strom, S.C.; Ellis, E.; Duanmu, Z.; Fu, J.; Duniec-Dmuchowski, Z.; Falany, C.N.; Falany, J.L.; Kocarek, T.A.; Runge-Morris, M. Positive and negative regulation of human hepatic hydroxysteroid sulfotransferase (SULT2A1) gene transcription by rifampicin: roles of hepatocyte nuclear factor 4alpha and pregnane X receptor (2007), J. Pharmacol. Exp. Ther., 323, 586-598.
[Lu 2008] Lu, L.Y.; Hsieh, Y.C.; Liu, M.Y.; Lin, Y.H.; Chen, C.J.; Yang, Y.S. Identification and characterization of two amino acids critical for the substrate inhibition of human dehydroepiandrosterone sulfotransferase (SULT2A1) (2008), Mol. Pharmacol., 73, 660-668.
[Yang 2013] Yang, X.; Xu, Y.; Guo, F.; Ning, Y.; Zhi, X.; Yin, L.; Li, X. Hydroxysteroid sulfotransferase SULT2B1b promotes hepatocellular carcinoma cells proliferation in vitro and in vivo (2013), PLoS ONE, 8, e60853.
[Ekuase 2014] Ekuase, E.J.; Lehmler, H.J.; Robertson, L.W.; Duffel, M.W. Binding interactions of hydroxylated polychlorinated biphenyls (OHPCBs) with human hydroxysteroid sulfotransferase hSULT2A1 (2014), Chem. Biol. Interact., 212, 56-64.
[Ekuase 2016] Ekuase, E.J.; van t Erve, T.J.; Rahaman, A.; Robertson, L.W.; Duffel, M.W.; Luthe, G. Mechanistic insights into the specificity of human cytosolic sulfotransferase 2A1 (hSULT2A1) for hydroxylated polychlorinated biphenyls through the use of fluoro-tagged probes (2016), Environ. Sci. Pollut. Res. Int., 23, 2119-2127.
[Rizner 2016a] Rizner, T.L. The important roles of steroid sulfatase and sulfotransferases in gynecological diseases (2016), Front. Pharmacol., 7, 30.
[Zhang 2016] Zhang, L.; Kurogi, K.; Liu, M.; Schnapp, A.; Williams, F.; Sakakibara, Y.; Suiko, M.; Liu, M. Sulfation of benzyl alcohol by the human cytosolic sulfotransferases (SULTs): A systematic analysis (2016), J. Appl. Toxicol., 36, 1090-1094.
[Bansal 2016] Bansal, S.; Lau, A.J. Human liver cytosolic sulfotransferase 2A1-dependent dehydroepiandrosterone sulfation assay by ultra-high performance liquid chromatography-tandem mass spectrometry (2016), J. Pharm. Biomed. Anal., 120, 261-269.
[Zhu 2019] Zhu, J.; Qi, R.; Liu, Y.; Zhao, L.; Han, W. Mechanistic insights into the effect of ligands on structural stability and selectivity of sulfotransferase 2A1 (SULT2A1) (2019), ACS Omega, 4, 22021-22034 .
[Yip 2018] Yip, C.K.Y.; Bansal, S.; Wong, S.Y.; Lau, A.J. Identification of galeterone and abiraterone as inhibitors of dehydroepiandrosterone sulfonation catalyzed by human hepatic cytosol, SULT2A1, SULT2B1b, and SULT1E1 (2018), Drug Metab. Dispos., 46, 470-482 .
[Parker 2018] Parker, V.S.; Squirewell, E.J.; Lehmler, H.J.; Robertson, L.W.; Duffel, M.W. Hydroxylated and sulfated metabolites of commonly occurring airborne polychlorinated biphenyls inhibit human steroid sulfotransferases SULT1E1 and SULT2A1 (2018), Environ. Toxicol. Pharmacol., 58, 196-201 .
[Rizner 2016b] Rizner, T.L. The important roles of steroid sulfatase and sulfotransferases in gynecological diseases (2016), Front. Pharmacol., 7, 30 .
[Feng 2017] Feng, L.; Yuen, Y.L.; Xu, J.; Liu, X.; Chan, M.Y.; Wang, K.; Fong, W.P.; Cheung, W.T.; Lee, S.S. Identification and characterization of a novel PPARalpha-regulated and 7alpha-hydroxyl bile acid-preferring cytosolic sulfotransferase mL-STL (Sult2a8) (2017), J. Lipid Res., 58, 1114-1131 .
[Bansal 2019] Bansal, S.; Lau, A.J. Inhibition of human sulfotransferase 2A1-catalyzed sulfonation of lithocholic acid, glycolithocholic acid, and taurolithocholic acid by selective estrogen receptor modulators and various analogs and metabolites (2019), J. Pharmacol. Exp. Ther., 369, 389-405 .